SEH1 (SGD:S000003068)
GO-CAM causal activity model. Organism: Saccharomyces cerevisiae S288C.

Annotated activities:
- SEH1 acts in positive regulation of TORC1 signaling [mutant phenotype: PMID 23974112]
- SEH1 has structural constituent of nuclear pore [curator inference: PMID 11823431]
Other statements:
- SEH1 (part of Seh1-associated complex) [direct assay: PMID 21454883]
- SEH1 (part of nuclear pore outer ring) [direct assay: PMID 18046406]
- SEH1 (part of nuclear pore) [direct assay: PMID 10684247]